Caption: The sympathetic-cAMP-FAK signaling pathway mediates psychological depression-induced prostate cancer invasion and metastasis. Depression induces signaling from the sympathetic nerve and increases levels of norepinephrine, which facilitates prostate cancer invasion and metastasis by FAK activation. The activation of FAK further mediates paxillin-induced cytoskeleton remodeling and MMP-induced ECM remodeling, resulting in a vicious circle of FAK activation. These effects may be blocked using β2AR inhibitors propranolol (PRO) and ICI118 551, and FAK inhibitor PF562 271
Paper: Depression promotes prostate cancer invasion and metastasis via a sympathetic-cAMP-FAK signaling pathway. Yan Cheng, et al. Oncogene. ;37(22):2953-2966. PMC9637327, F7
Pathway figure: Depression promotes prostate cancer invasion and metastasis via a sympathetic-cAMP-FAK signaling pathway
